PpGpp biosynthesis in Staphylococcus aureus (strain MRSA252)

Class: Purine metabolism

Sub-pathway: ppGpp from GTP
Step 1 of 2: GTP pyrophosphokinase, gene relA (SAR1714), UniProt Q6GG70, EC 2.7.6.5
  GTP + ATP = guanosine 3'-diphosphate 5'-triphosphate + AMP [RHEA:22088]
  Function: In eubacteria ppGpp (guanosine 3'-diphosphate 5'-diphosphate) is a mediator of the stringent response that coordinates a variety of cellular activities in response to changes in nutritional abundance. This enzyme catalyzes the formation of pppGpp which is then hydrolyzed to form ppGpp (By similarity).
